MNXR206785: reaction in the MetaNetX namespace

Reaction: Oxidized thioredoxin (MNXM1564114) + dATP (MNXM286) + H2O (WATER) = Reduced thioredoxin (MNXM1564115) + ATP (MNXM3)
Not balanced or not checked.
Compounds:
- Oxidized thioredoxin (MNXM1564114; vmhM:trdox), C6H8N2O2S2*4, charge 0, SMILES [*]N[C@@H](CSSC[C@H](N[*])C([*])=O)C([*])=O
- dATP (MNXM286; chebi:61404), C10H12N5O12P3, charge -4, SMILES NC1=NC=NC2=C1N=CN2[C@H]1C[C@H](O)[C@@H](COP(=O)([O-])OP(=O)([O-])OP(=O)([O-])[O-])O1
- H2O (WATER; mnx:WATER), H2O, charge 0, SMILES [H]O[H]
- Reduced thioredoxin (MNXM1564115; vmhM:trdrd), C10H14N4O4S2*4, charge 0, SMILES [*]N[C@@H](CS)C(=O)N[C@@H]([*])C(=O)N[C@@H]([*])C(=O)N[C@@H](CS)C([*])=O
- ATP (MNXM3; chebi:30616), C10H12N5O13P3, charge -4, SMILES NC1=NC=NC2=C1N=CN2[C@@H]1O[C@H](COP(=O)([O-])OP(=O)([O-])OP(=O)([O-])[O-])[C@@H](O)[C@H]1O

The same reaction in each source database:
- VMH RNTR1: ATP + Reduced thioredoxin => Water + dATP + Oxidized thioredoxin
- VMH r0470: Water + dATP + Oxidized thioredoxin => ATP + Reduced thioredoxin
